Pathway figure: p21-activated kinase 4 signaling pathways in gastric cancer
Paper: Group II p21-activated kinases as therapeutic targets in gastrointestinal cancer. Yang-Guang Shao, et al. World J Gastroenterol. 2016 Jan 21;22(3):1224-1235. PMC4716033, F2
Possible Homo sapiens genes, matched automatically to the figure's text: HGF, TGFB1, PAK4, SMAD3, SMAD2, MMP2, CTNNB1, CCND1, EGFR, EGF

Caption: p21-activated kinase 4 signaling pathways in gastric cancer. Schematic depicting some of the signaling cascades mediated by PAK4. PAK4 is a nucleo-cytoplasmic shuttling protein that is exported by the CRM-1-dependent pathway and imported into the nucleus in an importin α5-dependent manner. We have demonstrated that PAK4 contributes to gastric tumorigenesis and gastric cancer invasion and metastasis by phosphorylating Smad2, SCG10 or β-catenin or by interacting with DGCR6L. PAK4-mediated substrate phosphorylation is indicated by the letter P. PAK4 activation and inhibition of proteins are depicted using arrows and blocked lines, respectively. Speciﬁc details of the pathways are described in the text. CRM-1: Chromosome region maintenance-1; Imp-α5: Importin α5; SCG10: Superior cervical ganglia 10; DGCR6L: DiGeorge critical region 6 L; PI3K: Phosphoinositide 3-kinase; Akt: Protein kinase B or PKB; MEK: Mitogen-activated protein kinase kinase, MAPKK; ERK: Extracellular-signal regulated protein kinase; MT: Microtubule; LIMK1: LIM domain kinase 1; MMP2: Matrix metallopeptidase 2; CDDP: Cisplatin or cis-diamminedichloroplatinum(II).
